Organism: Homo sapiens
Source: CollecTRI2
Regulator class: candidate transcription cofactor
Content: signed links from curated resources and from text mining of abstracts (ExTRI2); counts in brackets are statements of an increase or a decrease

Activated targets (6):
- CDH2 (cadherin 2): ExTRI2; PMID 34144502
- HSPB1 (heat shock protein family B (small) member 1): ExTRI2; PMID 32570757
- NEDD9 (neural precursor cell expressed, developmentally down-regulated 9): ExTRI2; PMID 24554596
- SNAI1 (snail family transcriptional repressor 1): ExTRI2; PMID 34144502
- CCND1 (cyclin D1): ExTRI2; PMID 34144502
- ASNS (asparagine synthetase (glutamine-hydrolyzing)): ExTRI2; PMID 24554596

Repressed targets (2):
- CDH1 (cadherin 1): ExTRI2; PMID 34144502
- CDKN1A (cyclin dependent kinase inhibitor 1A): ExTRI2; PMID 34144502

Targets with no sign in the literature, given a positive sign by the database's default rules (1):
- CSNK1A1 (casein kinase 1 alpha 1): ExTRI2; PMID 33361334

Regulator: FAM83G (scaffolding CK1 anchoring protein G)
